Relations of Homo sapiens HEXIM2 in Comparative Toxicogenomics Database, through Pathway Commons
Pathway Commons computed the links between genes from records about chemicals. Many just mean that two genes share a chemical or a treatment in the cited papers.

HEXIM2 is affected by 17beta-estradiol [PMID 31614463]; Arsenic [PMID 25304211]; CGP 52608 [PMID 28238834]; CH-223191 [PMID 28655636]; FR900359 [PMID 37730182]; benzo[a]pyrene [PMID 32234424]; benzo[e]pyrene [PMID 30157460]; bisphenol A [PMID 31601247]; caffeine [PMID 35688186]; cisplatin [PMID 27392435]; copper(II) sulfate [PMID 19549813]; cyclosporin A [PMID 20106945, 25562108]; formaldehyde [PMID 20655997]; iron dichloride [PMID 35984750]; methapyrilene [PMID 30157460]; methyl methanesulfonate [PMID 23649840]; paracetamol [PMID 29067470]; quercetin [PMID 21632981, 35688186]; sunitinib [PMID 31533062]; temozolomide [PMID 31758290]; tunicamycin [PMID 29453283]; urethane [PMID 28818685]; valproic acid [PMID 17963808, 25979313].
HEXIM2 is in a complex with RORA.